# Ganciclovir
KEGG compound C07019

Properties:
* Formula: C9H13N5O4
* Exact mass: 255.0968
* Mol weight: 255.23

Classification:
* Prodrugs [br08324.html]

Comment:
* Same as: D00333

Cross-references:
* CAS: 82410-32-0
* PubChem: 9231
* PDB-CCD: GA2[PDBj]
